UDP-2-acetamido-4-amino-2,4,6-trideoxy-α-D-galactose biosynthesis

Organisms with evidence: Neisseria gonorrhoeae MS11, Campylobacter jejuni, Bacillus cereus ATCC 14579, Pseudomonas aeruginosa, Bacteroides fragilis NCTC 9343
Source: MetaCyc
The source copy stores no step order; order and directions below are inferred from shared metabolites.

Reactions in order:
1. UDP-N-acetyl-α-D-glucosamine => UDP-2-acetamido-2,6-dideoxy-α-D-xylo-hex-4-ulose + H2O (EC 4.2.1.135; RXN-13252)
   enzyme: UDP-N-acetylglucosamine C-6 dehydratase [Neisseria gonorrhoeae], encoded by pglD (A0A1D3EM50)
   enzyme: UDP-N-acetylglucosamine C-6 dehydratase [Campylobacter jejuni], encoded by pglF (Cj1120c); cofactors: NAD+
   enzyme: UDP-N-acetylglucosamine 4,6-dehydratase (configuration-retaining) [Bacillus cereus], encoded by BC_3750 (Q81A42); cofactors: NAD+
   enzyme: UDP-N-acetylglucosamine 4,6-dehydratase [Pseudomonas aeruginosa], encoded by wbpM (Q9KIC5); cofactors: NAD+; located in inner membrane (sensu Gram-negative Bacteria)
2. UDP-2-acetamido-2,6-dideoxy-α-D-xylo-hex-4-ulose + L-glutamate <=> UDP-2-acetamido-4-amino-2,4,6-trideoxy-α-D-galactose + 2-oxoglutarate (EC 2.6.1.92; RXN-15376)
   enzyme: UDP-acetamido-4-amino-6-deoxygalactopyranose transaminase [Bacteroides fragilis], encoded by wcfR (Q5LFK4); cofactors: pyridoxal 5'-phosphate
   enzyme: UDP-2-acetamido-2,6-dideoxy-α-D-xylo-hex-4-ulose aminotransferase [Bacillus cereus], encoded by BC_5273; cofactors: pyridoxal 5'-phosphate

Genes (6): pglD, pglF, BC_3750, wbpM, wcfR, BC_5273

Identifier: PWY-7467
Synonyms: UDP-2-acetamido-4-amino-2,4,6-trideoxy-α-D-galactose biosynthesis; UDP-acetamido-4-amino-6-deoxygalactopyranose biosynthesis
Pathway class: Teichoic Acid Biosynthesis
Expected taxonomic range: Bacteria
